Koduru2022 - Lactococcus lactis subsp. cremoris NZ9000 (BioModels MODEL2210190009): Vitamin compounds metabolism
Organism: Lactococcus cremoris subsp. cremoris NZ9000
102 reactions and 84 genes.

1. 4 amino 4 deoxychorismate synthase, EC 2.6.1.85
   Chorismate + L_Glutamine => 4 amino 4 deoxychorismate + L_Glutamate  (cytoplasm)
   Genes: COBRAProtein40 and COBRAProtein41

2. 4 aminobenzoate synthase, EC 4.1.3.38
   4 amino 4 deoxychorismate => 4_Aminobenzoate + H + Pyruvate  (cytoplasm)
   Genes: COBRAProtein40 and COBRAProtein41

3. dihydropteroate synthase, EC 2.5.1.15
   2 Amino 4 hydroxy 6 hydroxymethyl 7 8 dihydropteridine diphosphate + 4_Aminobenzoate => Dihydropteroate + Diphosphate  (cytoplasm)
   Genes: COBRAProtein194

4. dihydrofolate synthase, EC 6.3.2.12
   ATP + Dihydropteroate + L_Glutamate => ADP + 7 8 Dihydrofolate + H + Phosphate  (cytoplasm)
   Genes: COBRAProtein182

5. dihydrofolate reductase, EC 1.5.1.3
   7 8 Dihydrofolate + NADP+ <=> Folate + Nicotinamide adenine dinucleotide phosphate reduced  (cytoplasm)
   Genes: COBRAProtein180 or COBRAProtein181

6. dihydrofolate reductase, EC 1.5.1.3
   7 8 Dihydrofolate + H + Nicotinamide adenine dinucleotide phosphate reduced <=> NADP+ + 5 6 7 8 Tetrahydrofolate  (cytoplasm)
   Genes: COBRAProtein180 or COBRAProtein181

7. phosphoribosylaminoimidazolecarboxamide formyltransferase, EC 2.1.2.3
   10_Formyltetrahydrofolate + 5 Amino 1 5 Phospho D ribosyl imidazole 4 carboxamide <=> 5 Formamido 1 5 phospho D ribosyl imidazole 4 carboxamide + 5 6 7 8 Tetrahydrofolate  (cytoplasm)
   Genes: COBRAProtein59

8. formate tetrahydrofolate ligase, EC 6.3.4.3
   ATP + Formate + 5 6 7 8 Tetrahydrofolate => 10_Formyltetrahydrofolate + ADP + Phosphate  (cytoplasm)
   Genes: COBRAProtein235

9. Methionyl tRNA formyltransferase, EC 2.1.2.9
   10_Formyltetrahydrofolate + L Methionyl tRNA Met => N Formylmethionyl tRNA + 5 6 7 8 Tetrahydrofolate  (cytoplasm)
   Genes: COBRAProtein225

10. phosphoribosylglycinamide formyltransferase, EC 2.1.2.2
   10_Formyltetrahydrofolate + N1 5 Phospho D ribosyl glycinamide <=> N2 Formyl N1 5 phospho D ribosyl glycinamide + H + 5 6 7 8 Tetrahydrofolate  (cytoplasm)
   Genes: COBRAProtein254

11. Phosphoribosylglycinamide formyltransferase, EC 2.1.2.2
   N1 5 Phospho D ribosyl glycinamide + H2O + 5 10 Methenyltetrahydrofolate <=> N2 Formyl N1 5 phospho D ribosyl glycinamide + 2 H + 5 6 7 8 Tetrahydrofolate  (cytoplasm)
   Genes: COBRAProtein254

12. glycine hydroxymethyltransferase, EC 2.1.2.1
   L_Serine + 5 6 7 8 Tetrahydrofolate <=> Glycine + H2O + 5 10 Methylenetetrahydrofolate  (cytoplasm)
   Genes: COBRAProtein259

13. glycine synthase, EC 2.1.2.10
   Glycine + NAD+ + thglu3 <=> CO2 + mlthglu3 + Nicotinamide adenine dinucleotide reduced + Ammonium  (cytoplasm)
   Genes: COBRAProtein407

14. 5,10-methylenefolylpolyglutamate reductase (NADH), EC 1.5.1.20
   2 Reduced ferredoxin + H + mlthglu3 => 5mthglu3 + 2 Oxidized ferredoxin  (cytoplasm)
   Genes: COBRAProtein372

15. 5,10-methylenefolylpolyglutamate reductase (NADH), EC 1.5.1.20
   H + mlthglu3 + Nicotinamide adenine dinucleotide reduced => 5mthglu3 + NAD+  (cytoplasm)
   Genes: COBRAProtein372

16. methylenefolylpolyglutamate dehydrogenase (NAD), EC 1.5.1.5
   mlthglu3 + NADP+ => methglu3 + Nicotinamide adenine dinucleotide phosphate reduced  (cytoplasm)
   Genes: COBRAProtein381

17. methenylfolylpolyglutamate cyclohydrolase, EC 3.5.4.9
   H2O + methglu3 <=> 10fthglu3 + H  (cytoplasm)
   Genes: COBRAProtein381

18. glycine hydroxymethyltransferase, EC 2.1.2.1
   L_Serine + thglu3 <=> Glycine + H2O + mlthglu3  (cytoplasm)
   Genes: COBRAProtein259

19. glycine synthase, EC 2.1.2.10
   Glycine + NAD+ + 5 6 7 8 Tetrahydrofolate <=> CO2 + 5 10 Methylenetetrahydrofolate + Nicotinamide adenine dinucleotide reduced + Ammonium  (cytoplasm)
   Genes: COBRAProtein407

20. methylenetetrahydrofolate reductase NADPH2, EC 1.5.1.20
   H + 5 10 Methylenetetrahydrofolate + Nicotinamide adenine dinucleotide reduced => 5_Methyltetrahydrofolate + NAD+  (cytoplasm)
   Genes: COBRAProtein372

21. methylenetetrahydrofolate reductase NADPH2, EC 1.5.1.20
   H + 5 10 Methylenetetrahydrofolate + Nicotinamide adenine dinucleotide phosphate reduced => 5_Methyltetrahydrofolate + NADP+  (cytoplasm)
   Genes: COBRAProtein372

22. methylenetetrahydrofolate dehydrogenase NADP, EC 1.5.1.5
   5 10 Methylenetetrahydrofolate + NADP+ <=> 5 10 Methenyltetrahydrofolate + Nicotinamide adenine dinucleotide phosphate reduced  (cytoplasm)
   Genes: COBRAProtein381

23. methenyltetrahydrofolate cyclohydrolase, EC 3.5.4.9
   H2O + 5 10 Methenyltetrahydrofolate <=> 10_Formyltetrahydrofolate + H  (cytoplasm)
   Genes: COBRAProtein381

24. S Aminomethyldihydrolipoylprotein 6S tetrahydrofolate aminomethyltransferase (ammonia forming), EC 2.1.2.10
   H2O + 5 10 Methenyltetrahydrofolate <=> 5-Formyltetrahydrofolate + H  (cytoplasm)
   Genes: COBRAProtein254

25. 5,10-methylenetetrahydrofolate reductase, EC 1.5.7.1
   2 Reduced ferredoxin + 2 H + 5 10 Methylenetetrahydrofolate => 5_Methyltetrahydrofolate + 2 Oxidized ferredoxin  (cytoplasm)
   Genes: COBRAProtein372

26. folylpolyglutamate synthase, EC 6.3.2.17
   2 ATP + 2 L_Glutamate + 5 6 7 8 Tetrahydrofolate <=> 2 ADP + 2 Phosphate + thglu3  (cytoplasm)
   Genes: COBRAProtein182

27. formate-folylpolyglutamate ligase, EC 6.3.4.3
   ATP + Formate + thglu3 => 10fthglu3 + ADP + Phosphate  (cytoplasm)
   Genes: COBRAProtein235

28. 5 Formiminotetrahydrofolate L glutamate N formiminotransferase, EC 2.1.2.5
   N-Formimidoyl-L-glutamate + H + 5 6 7 8 Tetrahydrofolate => 5-Formiminotetrahydrofolate + L_Glutamate  (cytoplasm)
   Genes: COBRAProtein225

29. O Phospho 4 hydroxy L threonine2 oxoglutarate aminotransferase, EC 2.6.1.52
   L_Glutamate + 2 Oxo 3 hydroxy 4 phosphobutanoate <=> 2_Oxoglutarate + O Phospho 4 hydroxy L threonine  (cytoplasm)
   Genes: COBRAProtein404

30. pyridoxine 5'-phosphate synthase, EC 2.6.99.2
   1 deoxy D xylulose 5 phosphate + NAD+ + O Phospho 4 hydroxy L threonine => CO2 + 2 H2O + H + Nicotinamide adenine dinucleotide reduced + Pyridoxine phosphate + Phosphate  (cytoplasm)

31. pyridoxal 5'-phosphate synthase, EC 1.4.3.5
   O2 + Pyridoxine phosphate => Hydrogen_peroxide + Pyridoxal phosphate  (cytoplasm)
   Genes: COBRAProtein655

32. acetolactate synthase Also catalyzes ACHBS, EC 4.1.3.18
   H + 2 Pyruvate => (S)-2-Acetolactate + CO2  (cytoplasm)
   Genes: COBRAProtein24 or COBRAProtein4 or COBRAProtein23 or COBRAProtein18

33. ketol acid reductoisomerase 2 3 dihydroxy 3 methylbutanoate, EC 1.1.1.86
   R 2 3 Dihydroxy 3 methylbutanoate + NADP+ <=> (S)-2-Acetolactate + H + Nicotinamide adenine dinucleotide phosphate reduced  (cytoplasm)
   Genes: COBRAProtein1

34. 1 deoxy D xylulose 5 phosphate synthase, EC 2.2.1.7
   Glyceraldehyde 3 phosphate + H + Pyruvate => CO2 + 1 deoxy D xylulose 5 phosphate  (cytoplasm)
   Genes: COBRAProtein210

35. 4 amino 5 hydroxymethyl 2 methylpyrimidine synthetase
   5 amino 1 5 phospho D ribosyl imidazole + H2O => 4 Amino 5 hydroxymethyl 2 methylpyrimidine + Glycolaldehyde + 0.5 O2 + Phosphate  (cytoplasm)
   Genes: COBRAProtein58 or COBRAProtein57

36. hydroxymethylpyrimidine kinase ATP, EC 2.7.1.49
   4 Amino 5 hydroxymethyl 2 methylpyrimidine + ATP => 4 Amino 2 methyl 5 phosphomethylpyrimidine + ADP + H  (cytoplasm)
   Genes: COBRAProtein320 or COBRAProtein321

37. phosphomethylpyrimidine kinase, EC 2.7.4.7
   4 Amino 2 methyl 5 phosphomethylpyrimidine + ATP => 2 Methyl 4 amino 5 hydroxymethylpyrimidine diphosphate + ADP  (cytoplasm)
   Genes: COBRAProtein320 or COBRAProtein321

38. thiamine phosphate diphosphorylase, EC 2.5.1.3
   2 Methyl 4 amino 5 hydroxymethylpyrimidine diphosphate + 4 Methyl 5 2 phosphoethyl thiazole + H => Diphosphate + Thiamin_monophosphate  (cytoplasm)
   Genes: COBRAProtein540

39. thiamine phosphate kinase, EC 2.7.4.16
   ATP + Thiamin_monophosphate <=> ADP + Thiamine_diphosphate  (cytoplasm)

40. Thiamin diphosphate phosphohydrolase, EC 3.6.1.15
   H2O + Thiamine_diphosphate => H + Phosphate + Thiamin_monophosphate  (cytoplasm)
   Genes: COBRAProtein654

41. 3 4 Dihydroxy 2 butanone 4 phosphate, EC 4.1.99.12
   D-Ribulose 5-phosphate => 3 4 dihydroxy 2 butanone 4 phosphate + Formate + H  (cytoplasm)
   Genes: COBRAProtein172

42. riboflavin synthase, EC 2.5.1.9
   4 1 D Ribitylamino 5 aminouracil + 3 4 dihydroxy 2 butanone 4 phosphate => 6 7 Dimethyl 8 1 D ribityl lumazine + 2 H2O + Phosphate  (cytoplasm)
   Genes: COBRAProtein500

43. riboflavin synthase, EC 2.5.1.9
   2 6 7 Dimethyl 8 1 D ribityl lumazine => 4 1 D Ribitylamino 5 aminouracil + Riboflavin  (cytoplasm)
   Genes: COBRAProtein501

44. flavin reductase, EC 1.5.1.30
   H + Nicotinamide adenine dinucleotide phosphate reduced + Riboflavin => NADP+ + Reduced_riboflavin  (cytoplasm)
   Genes: COBRAProtein223

45. riboflavin kinase, EC 2.7.1.26
   ATP + Riboflavin => ADP + flavin_mononucleotide + H  (cytoplasm)
   Genes: COBRAProtein226

46. FMN adenylyltransferase, EC 2.7.7.2
   ATP + flavin_mononucleotide + H => FAD + Diphosphate  (cytoplasm)
   Genes: COBRAProtein226

47. FMN reductase (NADPH), EC 1.5.1.38
   flavin_mononucleotide + H + Nicotinamide adenine dinucleotide phosphate reduced => Reduced FMN + NADP+  (cytoplasm)
   Genes: COBRAProtein528

48. flavin reductase, EC 1.5.1.30
   H + Nicotinamide adenine dinucleotide reduced + Riboflavin => NAD+ + Reduced_riboflavin  (cytoplasm)
   Genes: COBRAProtein645

49. dihydroxy acid dehydratase 2 3 dihydroxy 3 methylbutanoate, EC 4.2.1.9
   R 2 3 Dihydroxy 3 methylbutanoate => 3 Methyl 2 oxobutanoate + H2O  (cytoplasm)
   Genes: COBRAProtein174

50. 2 dehydropantoate formaldehyde lyase 3 methyl 2 oxobutanoate forming, EC 4.1.2.12
   2_Dehydropantoate <=> 3 Methyl 2 oxobutanoate + Formaldehyde  (cytoplasm)
   Genes: COBRAProtein59

51. 2 dehydropantoate 2 reductase, EC 1.1.1.169
   2_Dehydropantoate + H + Nicotinamide adenine dinucleotide phosphate reduced <=> NADP+ + (R)-Pantoate  (cytoplasm)
   Genes: COBRAProtein1 or COBRAProtein201

52. 5 formyltetrahydrofolate cyclo ligase, EC 6.3.3.2
   5_Formyltetrahydrofolate + ATP => ADP + 5 10 Methenyltetrahydrofolate + Phosphate  (cytoplasm)
   Genes: COBRAProtein234

53. erythrose-4-phosphate dehydrogenase, EC 1.2.1.72
   D Erythrose 4 phosphate + H2O + NAD+ => 4-Phospho-D-erythronate + 2 H + Nicotinamide adenine dinucleotide reduced  (cytoplasm)
   Genes: COBRAProtein252 or COBRAProtein253

54. erythronate-4-phosphate dehydrogenase, EC 1.1.1.290
   4-Phospho-D-erythronate + NAD+ => H + Nicotinamide adenine dinucleotide reduced + 2 Oxo 3 hydroxy 4 phosphobutanoate  (cytoplasm)

55. GTP cyclohydrolase I, EC 3.5.4.16
   GTP + H2O => 2 Amino 4 hydroxy 6 erythro 1 2 3 trihydroxypropyl dihydropteridine triphosphate + Formate + H  (cytoplasm)
   Genes: COBRAProtein297

56. unk 49, EC 3.1.3.1
   2 Amino 4 hydroxy 6 erythro 1 2 3 trihydroxypropyl dihydropteridine triphosphate + 2 H2O => 2 Amino 4 hydroxy 6 D erythro 1 2 3 trihydroxypropyl 7 8 dihydropteridine + H + Phosphate + Diphosphate  (cytoplasm)

57. dihydroneopterin aldolase, EC 4.1.2.25
   2 Amino 4 hydroxy 6 D erythro 1 2 3 trihydroxypropyl 7 8 dihydropteridine => 2 Amino 4 hydroxy 6 hydroxymethyl 7 8 dihydropteridine + Glycolaldehyde + H  (cytoplasm)
   Genes: COBRAProtein188

58. 2 amino 4 hydroxy 6 hydroxymethyldihydropteridine diphosphokinase, EC 2.7.6.3
   2 Amino 4 hydroxy 6 hydroxymethyl 7 8 dihydropteridine + ATP => 2 Amino 4 hydroxy 6 hydroxymethyl 7 8 dihydropteridine diphosphate + AMP + H  (cytoplasm)
   Genes: COBRAProtein297

59. GTP cyclohydrolase II, EC 3.5.4.25
   GTP + 3 H2O => 2 5 Diamino 6 hydroxy 4 5 phosphoribosylamino pyrimidine + Formate + 2 H + Diphosphate  (cytoplasm)
   Genes: COBRAProtein172

60. diaminohydroxyphosphoribosylaminopyrimidine deaminase, EC 3.5.4.26
   2 5 Diamino 6 hydroxy 4 5 phosphoribosylamino pyrimidine + H2O + H => 5 Amino 6 5 phosphoribosylamino uracil + Ammonium  (cytoplasm)
   Genes: COBRAProtein80

61. 5 amino 6 5 phosphoribosylamino uracil reductase, EC 1.1.1.193
   5 Amino 6 5 phosphoribosylamino uracil + H + Nicotinamide adenine dinucleotide phosphate reduced => 5 Amino 6 5 phosphoribitylamino uracil + NADP+  (cytoplasm)
   Genes: COBRAProtein80

62. pyrimidine phosphatase, EC 3.1.3.-
   5 Amino 6 5 phosphoribitylamino uracil + H2O => 4 1 D Ribitylamino 5 aminouracil + Phosphate  (cytoplasm)
   Genes: COBRAProtein613

63. NAD kinase, EC 2.7.1.23
   ATP + NAD+ => ADP + H + NADP+  (cytoplasm)
   Genes: COBRAProtein387

64. NAD nucleosidase, EC 3.2.2.5
   H2O + NAD+ => ADPribose + H + Nicotinamide  (cytoplasm)

65. nicotinamidase reversible, EC 3.5.1.19
   H2O + Nicotinamide <=> Nicotinate + Ammonium  (cytoplasm)
   Genes: COBRAProtein396 or COBRAProtein397 or COBRAProtein398

66. NAPRTase, EC 2.4.2.11
   H + Nicotinate + 5 Phospho alpha D ribose 1 diphosphate => Nicotinate D ribonucleotide + Diphosphate  (cytoplasm)
   Genes: COBRAProtein389

67. nicotinate nucleotide adenylyltransferase, EC 2.7.7.18
   ATP + H + Nicotinate D ribonucleotide => Deamino_NAD + Diphosphate  (cytoplasm)
   Genes: COBRAProtein391 or COBRAProtein392

68. NAD synthase nh4, EC 6.3.1.5
   ATP + Deamino_NAD + Ammonium => AMP + H + NAD+ + Diphosphate  (cytoplasm)
   Genes: COBRAProtein388

69. NAD synthase (glutamine-hydrolysing), EC 6.3.5.1
   ATP + Deamino_NAD + L_Glutamine + H2O => AMP + L_Glutamate + H + NAD+ + Diphosphate  (cytoplasm)
   Genes: COBRAProtein388

70. Nicotinate D-ribonucleotide phosphohydrolase, EC 3.1.3.5
   H2O + Nicotinate D ribonucleotide => Nicotinate D-ribonucleoside + Phosphate  (cytoplasm)
   Genes: COBRAProtein583 or COBRAProtein584

71. nicotinic acid mononucleotide pyrophosphorylase, EC 2.4.2.11
   ATP + H2O + Nicotinate + 5 Phospho alpha D ribose 1 diphosphate => ADP + Nicotinate D ribonucleotide + Phosphate + Diphosphate  (cytoplasm)
   Genes: COBRAProtein389

72. NMN permease
   NMN [extracellular] => NMN [cytoplasm]
   Genes: COBRAProtein395 or COBRAProtein394

73. nicotinamide nucleotide adenylyltransferase, EC 2.7.7.1
   ATP + H + NMN => NAD+ + Diphosphate  (cytoplasm)
   Genes: COBRAProtein391 or COBRAProtein392 or COBRAProtein393

74. Nicotinamide ribonucleotide phosphohydrolase, EC 3.1.3.5
   H2O + NMN => Phosphate + N_Ribosylnicotinamide  (cytoplasm)
   Genes: COBRAProtein583 or COBRAProtein584

75. ribosylnicotinamide kinase, EC 2.7.1.22
   ATP + N_Ribosylnicotinamide => ADP + H + NMN  (cytoplasm)
   Genes: COBRAProtein393

76. pantothenate kinase, EC 2.7.1.33
   ATP + (R)-Pantothenate => D 4 Phosphopantothenate + ADP + H  (cytoplasm)
   Genes: COBRAProtein459

77. phosphopantothenate cysteine ligase, EC 6.3.2.5
   D 4 Phosphopantothenate + CTP + L_Cysteine => N R 4 Phosphopantothenoyl L cysteine + CDP + H + Phosphate  (cytoplasm)
   Genes: COBRAProtein464 or COBRAProtein466

78. phosphopantothenoylcysteine decarboxylase, EC 4.1.1.36
   N R 4 Phosphopantothenoyl L cysteine + H => CO2 + Pantetheine 4 phosphate  (cytoplasm)
   Genes: COBRAProtein464

79. pantetheine phosphate adenylyltransferase, EC 2.7.7.3
   ATP + H + Pantetheine 4 phosphate <=> Dephospho_CoA + Diphosphate  (cytoplasm)
   Genes: COBRAProtein491

80. dephospho CoA kinase, EC 2.7.1.24
   ATP + Dephospho_CoA => ADP + Coenzyme_A + H  (cytoplasm)
   Genes: COBRAProtein199

81. acyl carrier protein synthase, EC 2.7.8.7
   apoprotein acyl carrier protein + Coenzyme_A => acyl carrier protein + H + Adenosine 3 5 bisphosphate  (cytoplasm)
   Genes: COBRAProtein31 and COBRAProtein30

82. acyl carrier protein phosphodiesterase, EC 3.1.4.14
   acyl carrier protein + H2O => apoprotein acyl carrier protein + H + Pantetheine 4 phosphate  (cytoplasm)
   Genes: COBRAProtein33 or COBRAProtein32 or COBRAProtein34 Closed in the default model.

83. (R)-4'-Phosphopantothenate:L-cysteine ligase, EC 6.3.2.5
   D 4 Phosphopantothenate + ATP + L_Cysteine => N R 4 Phosphopantothenoyl L cysteine + AMP + H + Diphosphate  (cytoplasm)
   Genes: COBRAProtein466

84. thiamine diphosphokinase, EC 2.7.6.2
   ATP + Thiamin => AMP + H + Thiamine_diphosphate  (cytoplasm)
   Genes: COBRAProtein537

85. thiaminase, EC 3.5.99.2
   H2O + Thiamin => 4 Amino 5 hydroxymethyl 2 methylpyrimidine + 4 Methyl 5 2 hydroxyethyl thiazole + H  (cytoplasm)
   Genes: COBRAProtein539

86. hydroxyethylthiazole kinase, EC 2.7.1.50
   4 Methyl 5 2 hydroxyethyl thiazole + ATP => 4 Methyl 5 2 phosphoethyl thiazole + ADP + H  (cytoplasm)
   Genes: COBRAProtein310

87. NAD(P)H dehydrogenase (quinone), EC 1.6.5.2
   H + Menaquinone_7 + Nicotinamide adenine dinucleotide phosphate reduced <=> Menaquinol_7 + NADP+  (cytoplasm)
   Genes: COBRAProtein386 or COBRAProtein383

88. Biotin synthase, EC 2.8.1.6
   S Adenosyl L methionine + Dethiobiotin + Reduced ferredoxin + [2Fe-2S] iron-sulfur cluster => Biotin + 5'-Deoxyadenosine + Oxidized ferredoxin + H + L_Methionine + [2Fe-1S] desulfurated iron-sulfur cluster  (cytoplasm)
   Genes: COBRAProtein508 and COBRAProtein603

89. biotin-[acetyl-CoA-carboxylase] ligase, EC 6.3.4.15
   ATP + Biotin + H => Biotinyl 5 AMP + Diphosphate  (cytoplasm)
   Genes: COBRAProtein13 or COBRAProtein12

90. Biotinyl-5'-AMP:apo-[carboxylase] ligase (AMP-forming), EC 6.3.4.15
   Apo carboxylase + Biotinyl 5 AMP <=> AMP + Holo-carboxylase  (cytoplasm)
   Genes: COBRAProtein13 or COBRAProtein12

91. L-cysteine:[ThiI] sulfurtransferase, EC 2.8.1.4
   Adenylyl-[sulfur-carrier protein] + [2Fe-2S] iron-sulfur cluster <=> Thiocarboxy-[sulfur-carrier protein]  (cytoplasm)
   Genes: COBRAProtein606

92. protein-Npi-phosphohistidine-sugar phosphotransferase, EC 2.7.1.69
   L-Ascorbate [extracellular] + Phosphoenolpyruvate [cytoplasm] => L-ascorbate-6-phosphate [cytoplasm] + Pyruvate [cytoplasm]
   Genes: COBRAProtein626 and COBRAProtein15

93. 5-methyltetrahydropteroyltriglutamate-homocysteine S-methyltransferase, EC 2.1.1.14
   5-Methyltetrahydropteroyltri-L-glutamate + L_Homocysteine => L_Methionine + Tetrahydropteroyltri-L-glutamate  (cytoplasm)
   Genes: COBRAProtein373

94. 3-Oxo-glutaryl-[ACP] methyl ester synthase, EC 1.1.1.100
   H + Malonyl acyl carrier protein + Malonyl-CoA methyl ester => CO2 + Coenzyme_A + 3-Oxo-glutaryl-[acyl-carrier protein] methyl ester  (cytoplasm)
   Genes: COBRAProtein363

95. 3-Oxo-glutaryl-[ACP] methyl ester reductase, EC 1.1.1.100
   H + Nicotinamide adenine dinucleotide phosphate reduced + 3-Oxo-glutaryl-[acyl-carrier protein] methyl ester => 3-Hydroxyglutaryl-[acyl-carrier protein] methyl ester + NADP+  (cytoplasm)
   Genes: COBRAProtein308 or COBRAProtein307

96. 3-Oxo-glutaryl-[ACP] methyl ester dehydratase, EC 4.2.1.59
   3-Hydroxyglutaryl-[acyl-carrier protein] methyl ester => Enoylglutaryl-[acyl-carrier protein] methyl ester + H2O  (cytoplasm)
   Genes: COBRAProtein305

97. 3-Oxo-pimeloyl-[ACP] methyl ester synthase, EC 2.3.1.41
   Glutaryl-[acyl-carrier protein] methyl ester + H + Malonyl acyl carrier protein => acyl carrier protein + CO2 + 3-Oxo-pimeloyl-[acyl-carrier protein] methyl ester  (cytoplasm)
   Genes: COBRAProtein363

98. 3-Oxo-pimeloyl-[ACP] methyl ester reductase, EC 1.1.1.100
   H + Nicotinamide adenine dinucleotide phosphate reduced + 3-Oxo-pimeloyl-[acyl-carrier protein] methyl ester => 3-Hydroxypimeloyl-[acyl-carrier protein] methyl ester + NADP+  (cytoplasm)
   Genes: COBRAProtein308 or COBRAProtein307

99. 3-Oxo-pimeloyl-[ACP] methyl ester dehydratase, EC 4.2.1.59
   3-Hydroxypimeloyl-[acyl-carrier protein] methyl ester => Enoylpimeloyl-[acyl-carrier protein] methyl ester + H2O  (cytoplasm)
   Genes: COBRAProtein305

100. pyridoxamine kinase, EC 2.7.1.35
   ATP + Pyridoxamine => ADP + H + Pyridoxamine 5-phosphate  (cytoplasm)
   Genes: COBRAProtein320

101. pyridoxal kinase, EC 2.7.1.35
   ATP + Pyridoxal => ADP + H + Pyridoxal phosphate  (cytoplasm)
   Genes: COBRAProtein320

102. ATP:pyridoxine 5'-phosphotransferase, EC 2.7.1.35
   ATP + Pyridoxine => ADP + H + Pyridoxine phosphate  (cytoplasm)
   Genes: COBRAProtein320

Genes: COBRAProtein13, COBRAProtein12, COBRAProtein24, COBRAProtein4, COBRAProtein23, COBRAProtein18, COBRAProtein31, COBRAProtein30, COBRAProtein33, COBRAProtein32, COBRAProtein34, COBRAProtein40, COBRAProtein41, COBRAProtein58, COBRAProtein57, COBRAProtein59, COBRAProtein80, COBRAProtein172, COBRAProtein174, COBRAProtein180, COBRAProtein181, COBRAProtein182, COBRAProtein188, COBRAProtein194, COBRAProtein199, COBRAProtein1, COBRAProtein201, COBRAProtein210, COBRAProtein223, COBRAProtein225, COBRAProtein226, COBRAProtein234, COBRAProtein235, COBRAProtein252, COBRAProtein253, COBRAProtein254, COBRAProtein259, COBRAProtein297, COBRAProtein310, COBRAProtein320, COBRAProtein321, COBRAProtein372, COBRAProtein381, COBRAProtein387, COBRAProtein388, COBRAProtein389, COBRAProtein391, COBRAProtein392, COBRAProtein393, COBRAProtein395, COBRAProtein394, COBRAProtein396, COBRAProtein397, COBRAProtein398, COBRAProtein404, COBRAProtein407, COBRAProtein459, COBRAProtein464, COBRAProtein466, COBRAProtein491, COBRAProtein500, COBRAProtein501, COBRAProtein537, COBRAProtein539, COBRAProtein540, COBRAProtein583, COBRAProtein584, COBRAProtein386, COBRAProtein383, COBRAProtein508, COBRAProtein603, COBRAProtein606, COBRAProtein613, COBRAProtein528, COBRAProtein626, COBRAProtein15, COBRAProtein645, COBRAProtein373, COBRAProtein305, COBRAProtein308, COBRAProtein307, COBRAProtein363, COBRAProtein655, COBRAProtein654